Zhuang2011 - Ecoli FBA with membrane economics (BioModels MODEL1105030000): Glycine and Serine Metabolism
Organism: Escherichia coli
14 reactions and 15 genes.

reaction | equation | compartment | EC | gene rule | PMID
DSERDHr: D serine dehydrogenase | Nicotinamide-adenine-dinucleotide-phosphate + D-Serine <-> 2-Aminomalonate-semialdehyde + H + Nicotinamide-adenine-dinucleotide-phosphate--reduced | cytoplasm | - | ydfG [b1539] | -
LSERDHr: L serine dehydrogenase | Nicotinamide-adenine-dinucleotide-phosphate + L-Serine <-> 2-Aminomalonate-semialdehyde + H + Nicotinamide-adenine-dinucleotide-phosphate--reduced | cytoplasm | 1.1.1.276 | ydfG [b1539] | -
GLYCK2: glycerate kinase | ATP + R-Glycerate -> D-Glycerate-2-phosphate + ADP + H | cytoplasm | 2.7.1.165, 2.7.1.31 | garK [b3124] | -
MTRPOX: N methyltryptophan oxidase | N-Methyltryptophan + H2O + O2 -> Formaldehyde + Hydrogen-peroxide + L-Tryptophan | cytoplasm | 1.5.3.2 | solA [b1059] | -
PGCD: phosphoglycerate dehydrogenase | 3-Phospho-D-glycerate + Nicotinamide-adenine-dinucleotide -> 3-Phosphohydroxypyruvate + H + Nicotinamide-adenine-dinucleotide--reduced | cytoplasm | 1.1.1.95 | serA [b2913] | -
PSERT: phosphoserine transaminase | 3-Phosphohydroxypyruvate + L-Glutamate -> 2-Oxoglutarate + O-Phospho-L-serine | cytoplasm | 2.6.1.52 | serC [b0907] | -
PSP_L: phosphoserine phosphatase L serine | H2O + O-Phospho-L-serine -> Phosphate + L-Serine | cytoplasm | 3.1.3.3 | serB [b4388] | -
GHMT2r: glycine hydroxymethyltransferase reversible | L-Serine + 5-6-7-8-Tetrahydrofolate <-> Glycine + H2O + 5-10-Methylenetetrahydrofolate | cytoplasm | 2.1.2.1 | glyA [b2551] | -
GLYAT: glycine C acetyltransferase | Acetyl-CoA + Glycine <-> L-2-Amino-3-oxobutanoate + Coenzyme-A | cytoplasm | 2.3.1.29, 2.3.1.37 | kbl [b3617] | -
SERD_L: L serine deaminase | L-Serine -> Ammonium + Pyruvate | cytoplasm | 4.3.1.15, 4.3.1.17, 4.3.1.19 | tdcG [b4471] or sdaA [b1814] or sdaB [b2797] or tnaA [b3708] | -
PSP_Lpp: phospho L serine phosphatase periplasmic | H2O + O-Phospho-L-serine -> Phosphate + L-Serine | periplasm | 3.1.3.3 | aphA [b4055] | -
SARCOX: sarcosine oxidase | H2O + O2 + Sarcosine -> Formaldehyde + Glycine + Hydrogen-peroxide | cytoplasm | 1.5.3.1 | solA [b1059] | -
SERD_D: D serine deaminase | D-Serine -> Ammonium + Pyruvate | cytoplasm | 4.3.1.18 | dsdA [b2366] | -
THRD: L threonine dehydrogenase | Nicotinamide-adenine-dinucleotide + L-Threonine -> L-2-Amino-3-oxobutanoate + H + Nicotinamide-adenine-dinucleotide--reduced | cytoplasm | 1.1.1.103 | tdh [b3616] | -

Genes: ydfG, glyA, kbl, garK, solA, serA, serC, serB, aphA, dsdA, tdcG, sdaA, sdaB, tnaA, tdh